Reaction: Starch <-> gamma-Cyclodextrin (SABIO-RK)
MetaNetX Reaction: MNXR132184

Thermoanaerobacterium thermosulfurigenes: cyclomaltodextrin glucanotransferase (EC 2.4.1.19), amyA (P26827). Source: Thermoanaerobacterium thermosulfurigenes cyclodextrin glycosyltransferase (PMID 12492486).
  - Starch => gamma-Cyclodextrin; recombinant; pH 6, 60 °C; concentration(unknown compound) 0.0002 mg/ml, concentration(Starch) 0.025, kcat 61 ± 9 s^-1, Km(Starch) 0 to 0.2 mg/ml